CBX7
Organism: Homo sapiens
Identifier: O95931
Protein name: Chromobox protein homolog 7

Regulation collected from pathway and interaction resources:
1. hsa-miR-125b targets the mRNA of CBX7 [miRecords; PMID 18056640]
2. hsa-miR-181b-5p targets the mRNA of CBX7 [miRTarBase; PMID 21779448]
3. hsa-miR-18a* targets the mRNA of CBX7 [miRTarBase; PMID 28123848]
4. hsa-miR-421 targets the mRNA of CBX7 [miRTarBase, miRecords; PMID 19802518]
5. CDKN2B-AS1 acts on CBX7 [LncRNADisease; PMID 20541999, 20956613, 21874119]
6. ANRIL acts on CBX7 [lncrnadb; PMID 20541999]
7. Binding partners, no direction known: BMI1 [HINT, IntAct, SPIKE; PMID 17332741, 19636380, 20543829, 20601937, 21282530, 33961781]; H3C3 [BioGRID, DIP, Lit-BM-17; PMID 16537902, 18927235]; MOV10 [HINT, IntAct; PMID 20543829, 33961781]; PCGF1 [HINT, IntAct; PMID 21282530, 33961781]; PCGF2 [HINT, IntAct; PMID 19636380, 21282530, 33961781]; PCGF3 [HINT, IntAct; PMID 21282530, 33961781]; PCGF6 [HINT, IntAct; PMID 21282530, 33961781]; RING1 [HINT, HPRD, IntAct; PMID 14647293, 21282530, 33961781]; RNF2 [BioGRID, DIP, HINT, InnateDB, IntAct, Lit-BM-17; PMID 19791798, 18927235, 20696397, 23523425, 21282530, 33961781, 24457600, 19636380, 26186194, 27705803]

Intercellular roles and location: intracellular